Pathway: L-valine biosynthesis
Organism: Methanococcus maripaludis (strain C6 / ATCC BAA-1332)

Class: Amino-acid biosynthesis

Sub-pathway: L-valine from pyruvate
Step 2 of 4: Ketol-acid reductoisomerase (NADP(+)), gene ilvC (MmarC6_0233), UniProt A9A7D0, EC 1.1.1.86
  (2R)-2,3-dihydroxy-3-methylbutanoate + NADP(+) = (2S)-2-acetolactate + NADPH + H(+) [RHEA:22068]
  (2R,3R)-2,3-dihydroxy-3-methylpentanoate + NADP(+) = (S)-2-ethyl-2-hydroxy-3-oxobutanoate + NADPH + H(+) [RHEA:13493]
  Cofactors: Mg(2+)
  Evidence for the pathway: by sequence model
Step 3 of 4: Dihydroxy-acid dehydratase, gene ilvD (MmarC6_0633), UniProt A9A6N6, EC 4.2.1.9
  (2R)-2,3-dihydroxy-3-methylbutanoate => 3-methyl-2-oxobutanoate + H2O [RHEA:24809]
  (2R,3R)-2,3-dihydroxy-3-methylpentanoate => (S)-3-methyl-2-oxopentanoate + H2O [RHEA:27694]
  Cofactors: [2Fe-2S] cluster, Mg(2+)
  Function: Functions in the biosynthesis of branched-chain amino acids. Catalyzes the dehydration of (2R,3R)-2,3-dihydroxy-3-methylpentanoate (2,3-dihydroxy-3-methylvalerate) into 2-oxo-3-methylpentanoate (2-oxo-3-methylvalerate) and of (2R)-2,3-dihydroxy-3-methylbutanoate (2,3-dihydroxyisovalerate) into 2-oxo-3-methylbutanoate (2-oxoisovalerate), the penultimate precursor to L-isoleucine and L-valine, respectively.
  Evidence for the pathway: by sequence model
